Organism: Mus musculus
Assembly: Heterodimer

Components:
Bcl2 (Apoptosis regulator Bcl-2, UniProt P10417), 1 copy
Bbc3 (Bcl-2-binding component 3, UniProt Q99ML1), 1 copy

Evidence: biological system reconstruction evidence based on orthology evidence used in manual assertion (ECO:0005544)
References: PMID 14634621, PMID 25618543

Complex: PUMA:BCL-2 complex
Complex Portal accession: CPX-2027
Also called: PUMA:BCL-2; PUMA:BCL2; BCL-2:PUMA; BCL2:PUMA; BBC3:BCL-2; BBC3:BCL2; BCL-2:BBC3

BH3 domain-containing PUMA interacts with and inhibits anti-apoptotic BCL-2. May act to prevent BCL-2 from sequestering BID and other pro-apoptotic molecules.

Gene Ontology: positive regulation of apoptotic process (GO:0043065); PUMA-BCL-2 complex (GO:0097142)